aromatic amino acid exporter (Inner membrane protein yddG, yddG, UniProt P46136)

Organism: Escherichia coli K-12

Transport:
 D-phenylalanine: Cytosol => Periplasmic Space; transporter in Inner Membrane

Function:
Carbohydrate transport and metabolism. Specific function unknown.